Organism: Homo sapiens

Subunits:
Vascular endothelial growth factor D (FIGF, UniProt O43915). Growth factor active in angiogenesis, lymphangiogenesis and endothelial cell growth, stimulating their proliferation and migration and also has effects on the permeability of blood vessels. May function in the formation of the venous and lymphatic vascular systems during embryogenesis, and also in the maintenance of differentiated lymphatic endothelium in adults. Binds and activates VEGFR-2 (KDR/FLK1) and VEGFR-3 (FLT4) receptors.
Neuropilin-2 (NRP2, UniProt O60462). High affinity receptor for semaphorins 3C, 3F, VEGF-165 and VEGF-145 isoforms of VEGF, and the PLGF-2 isoform of PGF.

Enzyme or complex: NRP2-VEGFD complex, heparin dependent